Pathway figure: Phosphatidic Acid Mediates the Nem1-Spo7/Pah1 Phosphatase Cascade in Yeast Lipid Synthesis
Paper: Phosphatidic Acid Mediates the Nem1-Spo7/Pah1 Phosphatase Cascade in Yeast Lipid Synthesis. Joanna M. Kwiatek, et al. J Lipid Res. 2022 Nov;63(11):100282. PMC9587005, F1

Caption: Model for the phosphorylation/dephosphorylation-mediated regulation of Pah1 PAP location and mode of action of the enzyme at the nuclear/ER membrane via the hopping and scooting modes. Pah1 in the cytosol is phosphorylated by several protein kinases. The phosphorylated enzyme (gray circles) translocates to the nuclear/ER membrane via its recruitment and dephosphorylation by the Nem1-Spo7 protein phosphatase complex. Dephosphorylated Pah1 hops onto the membrane, scoots along the surface to bind its substrate, and catalyzes the dephosphorylated PA to produce DAG, which can be utilized in the formation of TAG stored in lipid droplets (LDs). Following the PAP reaction, Pah1 scoots along the membrane until it recognizes a PA molecule for another round of reaction. Pah1 catalyzing the PAP reaction is designated with blue color. PA is also converted to CDP-DAG for the synthesis of the membrane phospholipids PI, PS, phosphatidylethanolamine (PE), and PC. The phospholipids PE and PC may also be derived from DAG via the CDP-ethanolamine and CDP-choline branches of the Kennedy pathway when cells are supplemented with ethanolamine and/or choline. Further details of the lipid synthesis pathways may be found elsewhere (, , ). PA, phosphatidate; PAP, phosphatidate phosphatase; PC, phosphatidylcholine; PI, phosphatidylinositol; PS, phosphatidylserine.
